EC 3.4.22.52: calpain-1 (BRENDA) (part 6 of 6)
Reaction: broad endopeptidase specificity

Valero, J.G.; Cornut-Thibaut, A.; Juge, R.; Debaud, A.L.; Gimenez, D.; Gillet, G.; Bonnefoy-Berard, N.; Salgado, J.; Salles, G.; Aouacheria, A.; Kucharczak, J. mu-Calpain conversion of antiapoptotic Bfl-1 (BCL2A1) into a prodeath factor reveals two distinct alpha-helices inducing mitochondria-mediated apoptosis (2012), PLoS ONE, 7, e38620.
Organisms: Sus scrofa
Substrates and products: Bax protein + H2O -> ?; Bfl-1 protein + H2O -> ? (mu-calpain cleaves Bfl-1 at two major sites in its N-terminus releasing three fragments of 28000 Da, 12000 Da and 17500 Da)
Names used: mu-calpain

Fan, X.; Zhang, Q.; You, C.; Qian, Y.; Gao, J.; Liu, P.; Chen, H.; Song, H.; Chen, Y.; Chen, K.; Zhou, Y. Proteolysis of the human DNA polymerase delta smallest subunit p12 by mu-calpain in calcium-triggered apoptotic HeLa cells (2014), PLoS ONE, 9, e93642.
Organisms: Homo sapiens
Natural substrates and products: p12 subunit of human DNA polymerase delta + H2O -> ? (the proteolysis of p12 by mu-calpain may be through a DNA polymerase delta4/PCNA complex. The p12/DNA polymerase delta is a target as a nuclear substrate of mu-calpain in calcium-triggered apoptosis)
Substrates and products: N-acetyl-LLY-7-amido-4-fluoromethylcoumarin + H2O -> N-acetyl-LLY + 7-amino-4-fluoromethylcoumarin
Inhibitors (-): ALLN
Source tissue: HeLa cell
Names used: mu-calpain

Jiang, S.; Shao, C.; Tang, F.; Wang, W.; Zhu, X. Dynamin-like protein 1 cleavage by calpain in Alzheimers disease (2019), Aging Cell, 18, e12912 .
Organisms: Homo sapiens
Protein: CAPN1 (P07384) (catalytic subunit)
Natural substrates and products: dynamin-like protein 1 + H2O -> ? (dynamin-like protein 1 (DLP1) is the key mitochondrial fission GTPase. It is a substrate of calpain which produced specific N-terminal DLP1 cleavage fragments. DLP1 is a physiological and Alzheimer's disease-relevant pathophysiological substrate of calpain in cells and in the brain. Calpain activation could contribute to reduced DLP1 levels and mitochondrial dynamics abnormalities and mitochondrial dysfunction in Alzheimer's disease)
Substrates and products: dynamin-like protein 1 + H2O -> ? (dynamin-like protein 1 (DLP1) is the key mitochondrial fission GTPase. It is a substrate of calpain which produced specific N-terminal DLP1 cleavage fragments)
Function: physiological function (dynamin-like protein 1 (DLP1) is the key mitochondrial fission GTPase. It is a substrate of calpain which produced specific N-terminal DLP1 cleavage fragments. DLP1 is a physiological and Alzheimer's disease-relevant pathophysiological substrate of calpain in cells and in the brain. Calpain activation could contribute to reduced DLP1 levels and mitochondrial dynamics abnormalities and mitochondrial dysfunction in Alzheimer's disease)

Kumchantuek, T.; Nakata, H.; Sakulsak, N.; Yamamoto, M.; Iseki, S. Expression and localization of calpain 3 in the submandibular gland of mice (2016), Arch. Oral Biol., 70, 9-15 .
Organisms: Mus musculus
Protein: Capn1 (O35350) (catalytic subunit)
Source tissue: parotid gland (the large catalytic subunits of calpains 1 and the small regulatory subunit common to calpains 1 and 2 are weakly expressed in the parotid gland, sublingual gland, and submandibular gland at similar levels in males and females); sublingual gland (the large catalytic subunits of calpains 1 and the small regulatory subunit common to calpains 1 and 2 are weakly expressed in the parotid gland, sublingual gland, and submandibular gland at similar levels in males and females); submandibular gland (the large catalytic subunits of calpains 1 and the small regulatory subunit common to calpains 1 and 2 are weakly expressed in the parotid gland, sublingual gland, and submandibular gland at similar levels in males and females)

Randriamboavonjy, V.; Kyselova, A.; Elgheznawy, A.; Zukunft, S.; Wittig, I.; Fleming, I. Calpain 1 cleaves and inactivates prostacyclin synthase in mesenteric arteries from diabetic mice (2017), Basic Res. Cardiol., 112, 10 .
Organisms: Mus musculus
Protein: Capn1 (O35350) (calpain-1 catalytic subunit)
Natural substrates and products: prostacyclin synthase + H2O -> ? (calpain 1 cleaves and inactivates prostacyclin synthase in mesenteric arteries from diabetic mice. It cleaves the C-terminal domain of PGI2 synthase close to the catalytic site of the enzyme)
Application: medicine (since calpain inhibition prevents diabetes-induced endothelial dysfunction in mesenteric arteries. Calpains represent an interesting therapeutic target for the prevention of cardiovascular complication of diabetes)

Campbell, J.S.; Hallett, M.B. Active calpain in phagocytically competent human neutrophils electroinjection of fluorogenic calpain substrate (2015), Biochem. Biophys. Res. Commun., 457, 341-346 .
Organisms: Homo sapiens
Protein: CAPN1 (P07384) (calpain-1, catalytic subunit)
Substrates and products: H-Lys(FAM)-Glu-Val-Tyr-Gly-Met-Met-Lys(Dabcyl)-OH + H2O -> ?
Function: physiological function (calpain 1 activity within neutrophils is necessary for them to undergo efficient phagocytosis)
Source tissue: neutrophil

Chen, Q.; Lesnefsky, E.J. Heart mitochondria and calpain 1 Location, function, and targets (2015), Biochim. Biophys. Acta, 1852, 2372-2378 .
Organisms: Homo sapiens
Protein: CAPN1 (P07384)
Natural substrates and products: apoptosis inducing factor + H2O -> ? (activated mitochondrial calpain 1 within intermembrane space cleaves apoptosis inducing factor (AIF), whereas the activated mitochondrial calpain 1 within the matrix cleaves complex I subunits and metabolic enzymes); complex I subunits + H2O -> ? (activated mitochondrial calpain 1 within intermembrane space cleaves apoptosis inducing factor (AIF), whereas the activated mitochondrial calpain 1 within the matrix cleaves complex I subunits and metabolic enzymes)
Substrates and products: apoptosis inducing factor + H2O -> ?; complex I subunits + H2O -> ?
Metals and ions: Ca2+ (dependent on)
Function: physiological function (activated mitochondrial calpain 1 within intermembrane space cleaves apoptosis inducing factor (AIF), whereas the activated mitochondrial calpain 1 within the matrix cleaves complex I subunits and metabolic enzymes)
Localisation: mitochondrion (mitochondrial calpain 1 is located within the intermembrane space and mitochondrial matrix)
Application: medicine (inhibition of the mitochondrial calpain 1 could be a potential strategy to decrease cardiac injury during ischemia-reperfusion)
Names used: mit-CPN1

Jantos, K.; Kling, A.; Mack, H.; Hornberger, W.; Moeller, A.; Nimmrich, V.; Lao, Y.; Nijsen, M. Discovery of ABT-957 1-Benzyl-5-oxopyrrolidine-2-carboxamides as selective calpain inhibitors with enhanced metabolic stability (2019), Bioorg. Med. Chem. Lett., 29, 1968-1973 .
Organisms: Homo sapiens
Protein: CAPN1 (P07384)
Inhibitors (-): (2R)-N-(4-amino-3,4-dioxo-1-phenylbutan-2-yl)-1-benzyl-6-oxopiperidine-2-carboxamide; (4R)-N-(4-amino-3,4-dioxo-1-phenylbutan-2-yl)-3-benzyl-1-methyl-2-oxoimidazolidine-4-carboxamide; (4S)-N-(4-amino-3,4-dioxo-1-phenylbutan-2-yl)-1-benzyl-4-methyl-5-oxo-D-prolinamide; 1-(2-chlorobenzyl)-N-[4-(cyclopropylamino)-3,4-dioxo-1-phenylbutan-2-yl]-5-oxo-D-prolinamide; 1-benzyl-N-[3,4-dioxo-1-phenyl-4-(phenylamino)butan-2-yl]-5-oxo-D-prolinamide; 1-benzyl-N-[4-(cyclobutylamino)-3,4-dioxo-1-phenylbutan-2-yl]-5-oxo-D-prolinamide; 1-benzyl-N-[4-(cyclopropylamino)-3,4-dioxo-1-phenylbutan-2-yl]-5-oxo-D-prolinamide; 1-benzyl-N-[4-(ethylamino)-3,4-dioxo-1-phenylbutan-2-yl]-5-oxo-D-prolinamide; 1-benzyl-N-[4-(methoxyamino)-3,4-dioxo-1-phenylbutan-2-yl]-5-oxo-D-prolinamide; 1-benzyl-N-[4-[(4-fluorophenyl)amino]-3,4-dioxo-1-phenylbutan-2-yl]-5-oxo-D-prolinamide; N-(1-amino-1,2-dioxoheptan-3-yl)-1-benzyl-5-oxo-D-prolinamide; N-(4-amino-3,4-dioxo-1-phenylbutan-2-yl)-1-(2,2-dimethylpropyl)-5-oxo-D-prolinamide; N-(4-amino-3,4-dioxo-1-phenylbutan-2-yl)-1-(cyclohexylmethyl)-5-oxo-D-prolinamide; N-(4-amino-3,4-dioxo-1-phenylbutan-2-yl)-1-benzyl-5-oxo-D-prolinamide; N-(4-amino-3,4-dioxo-1-phenylbutan-2-yl)-1-benzyl-5-oxo-L-prolinamide; N-(4-amino-3,4-dioxo-1-phenylbutan-2-yl)-1-benzyl-6-oxo-1,6-dihydropyridine-2-carboxamide; N-(4-amino-3,4-dioxo-1-phenylbutan-2-yl)-1-[(4-methylphenyl)sulfonyl]-D-prolinamide; N-(4-amino-3,4-dioxo-1-phenylbutan-2-yl)-1-[2-methoxy-6-(trifluoromethyl)benzyl]-5-oxo-D-prolinamide; N-(4-amino-3,4-dioxo-1-phenylbutan-2-yl)-2-benzyl-1,2-thiazolidine-3-carboxamide 1,1-dioxide; N-(4-amino-3,4-dioxo-1-phenylbutan-2-yl)-5-oxo-1-(pyridin-4-ylmethyl)-D-prolinamide; N-(4-amino-3,4-dioxo-1-phenylbutan-2-yl)-5-oxo-1-[2-(trifluoromethoxy)benzyl]-D-prolinamide; N-(4-amino-3,4-dioxo-1-phenylbutan-2-yl)-5-oxo-1-[2-(trifluoromethyl)benzyl]-D-prolinamide; N-(4-amino-3,4-dioxo-1-phenylbutan-2-yl)-5-oxo-1-[3-(trifluoromethoxy)benzyl]-D-prolinamide; N-(4-amino-3,4-dioxo-1-phenylbutan-2-yl)-5-oxo-1-[3-(trifluoromethyl)benzyl]-D-prolinamide; N-[4-(cyclopropylamino)-3,4-dioxo-1-phenylbutan-2-yl]-1-(1-methyl-1H-pyrazol-4-yl)-5-oxo-D-prolinamide; N-[4-(cyclopropylamino)-3,4-dioxo-1-phenylbutan-2-yl]-1-(2,3-dihydro-1H-inden-2-yl)-5-oxo-D-prolinamide; N-[4-(cyclopropylamino)-3,4-dioxo-1-phenylbutan-2-yl]-5-oxo-1-[2-(trifluoromethoxy)-6-(trifluoromethyl)benzyl]-D-prolinamide; N-[4-(cyclopropylamino)-3,4-dioxo-1-phenylbutan-2-yl]-5-oxo-1-[2-(trifluoromethoxy)benzyl]-D-prolinamide; N-[4-(cyclopropylamino)-3,4-dioxo-1-phenylbutan-2-yl]-5-oxo-1-[2-(trifluoromethyl)benzyl]-D-prolinamide; N-[4-(cyclopropylamino)-3,4-dioxo-1-phenylbutan-2-yl]-5-oxo-D-prolinamide
Ki: 0.000026 mM for N-(4-amino-3,4-dioxo-1-phenylbutan-2-yl)-5-oxo-1-[3-(trifluoromethyl)benzyl]-D-prolinamide (pH and temperature not specified in the publication); 0.000036 mM for N-(4-amino-3,4-dioxo-1-phenylbutan-2-yl)-1-[2-methoxy-6-(trifluoromethyl)benzyl]-5-oxo-D-prolinamide (pH and temperature not specified in the publication); 0.000039 mM for N-(4-amino-3,4-dioxo-1-phenylbutan-2-yl)-1-benzyl-5-oxo-D-prolinamide (pH and temperature not specified in the publication); 0.000046 mM for N-(1-amino-1,2-dioxoheptan-3-yl)-1-benzyl-5-oxo-D-prolinamide (pH and temperature not specified in the publication); 0.000048 mM for 1-benzyl-N-[4-[(4-fluorophenyl)amino]-3,4-dioxo-1-phenylbutan-2-yl]-5-oxo-D-prolinamide (pH and temperature not specified in the publication); 0.00005 mM for (4S)-N-(4-amino-3,4-dioxo-1-phenylbutan-2-yl)-1-benzyl-4-methyl-5-oxo-D-prolinamide (pH and temperature not specified in the publication); 0.00005 mM for N-[4-(cyclopropylamino)-3,4-dioxo-1-phenylbutan-2-yl]-5-oxo-1-[2-(trifluoromethoxy)benzyl]-D-prolinamide (pH and temperature not specified in the publication); 0.000057 mM for N-(4-amino-3,4-dioxo-1-phenylbutan-2-yl)-5-oxo-1-[2-(trifluoromethoxy)benzyl]-D-prolinamide (pH and temperature not specified in the publication); 0.000059 mM for N-(4-amino-3,4-dioxo-1-phenylbutan-2-yl)-5-oxo-1-[2-(trifluoromethyl)benzyl]-D-prolinamide (pH and temperature not specified in the publication); 0.000064 mM for (2R)-N-(4-amino-3,4-dioxo-1-phenylbutan-2-yl)-1-benzyl-6-oxopiperidine-2-carboxamide (pH and temperature not specified in the publication); 0.00007 mM for 1-benzyl-N-[3,4-dioxo-1-phenyl-4-(phenylamino)butan-2-yl]-5-oxo-D-prolinamide (pH and temperature not specified in the publication); 0.000073 mM for 1-(2-chlorobenzyl)-N-[4-(cyclopropylamino)-3,4-dioxo-1-phenylbutan-2-yl]-5-oxo-D-prolinamide (pH and temperature not specified in the publication); 0.000082 mM for N-(4-amino-3,4-dioxo-1-phenylbutan-2-yl)-1-benzyl-6-oxo-1,6-dihydropyridine-2-carboxamide (pH and temperature not specified in the publication); 0.00009 mM for N-[4-(cyclopropylamino)-3,4-dioxo-1-phenylbutan-2-yl]-5-oxo-1-[2-(trifluoromethyl)benzyl]-D-prolinamide (pH and temperature not specified in the publication); 0.000101 mM for (4R)-N-(4-amino-3,4-dioxo-1-phenylbutan-2-yl)-3-benzyl-1-methyl-2-oxoimidazolidine-4-carboxamide (pH and temperature not specified in the publication); 0.00011 mM for 1-benzyl-N-[4-(cyclobutylamino)-3,4-dioxo-1-phenylbutan-2-yl]-5-oxo-D-prolinamide (pH and temperature not specified in the publication); 0.000125 mM for N-(4-amino-3,4-dioxo-1-phenylbutan-2-yl)-5-oxo-1-[3-(trifluoromethoxy)benzyl]-D-prolinamide (pH and temperature not specified in the publication); 0.000129 mM for N-(4-amino-3,4-dioxo-1-phenylbutan-2-yl)-1-[(4-methylphenyl)sulfonyl]-D-prolinamide (pH and temperature not specified in the publication); 0.00013 mM for 1-benzyl-N-[4-(cyclopropylamino)-3,4-dioxo-1-phenylbutan-2-yl]-5-oxo-D-prolinamide (pH and temperature not specified in the publication); 0.000165 mM for 1-benzyl-N-[4-(ethylamino)-3,4-dioxo-1-phenylbutan-2-yl]-5-oxo-D-prolinamide (pH and temperature not specified in the publication); 0.00018 mM for N-(4-amino-3,4-dioxo-1-phenylbutan-2-yl)-5-oxo-1-(pyridin-4-ylmethyl)-D-prolinamide (pH and temperature not specified in the publication); 0.00024 mM for N-[4-(cyclopropylamino)-3,4-dioxo-1-phenylbutan-2-yl]-5-oxo-1-[2-(trifluoromethoxy)-6-(trifluoromethyl)benzyl]-D-prolinamide (pH and temperature not specified in the publication); 0.000268 mM for N-(4-amino-3,4-dioxo-1-phenylbutan-2-yl)-1-(cyclohexylmethyl)-5-oxo-D-prolinamide (pH and temperature not specified in the publication); 0.000268 mM for N-(4-amino-3,4-dioxo-1-phenylbutan-2-yl)-2-benzyl-1,2-thiazolidine-3-carboxamide 1,1-dioxide (pH and temperature not specified in the publication); 0.000528 mM for N-(4-amino-3,4-dioxo-1-phenylbutan-2-yl)-1-benzyl-5-oxo-L-prolinamide (pH and temperature not specified in the publication); 0.00053 mM for N-[4-(cyclopropylamino)-3,4-dioxo-1-phenylbutan-2-yl]-1-(1-methyl-1H-pyrazol-4-yl)-5-oxo-D-prolinamide (pH and temperature not specified in the publication)
Ki: 0.000545 mM for N-[4-(cyclopropylamino)-3,4-dioxo-1-phenylbutan-2-yl]-1-(2,3-dihydro-1H-inden-2-yl)-5-oxo-D-prolinamide (pH and temperature not specified in the publication); 0.00097 mM for N-[4-(cyclopropylamino)-3,4-dioxo-1-phenylbutan-2-yl]-5-oxo-D-prolinamide (pH and temperature not specified in the publication); 0.00135 mM for N-(4-amino-3,4-dioxo-1-phenylbutan-2-yl)-1-(2,2-dimethylpropyl)-5-oxo-D-prolinamide (pH and temperature not specified in the publication); 0.00436 mM for 1-benzyl-N-[4-(methoxyamino)-3,4-dioxo-1-phenylbutan-2-yl]-5-oxo-D-prolinamide (pH and temperature not specified in the publication)
Names used: Cal 1

Ni, R.; Zheng, D.; Xiong, S.; Hill, D.J.; Sun, T.; Gardiner, R.B.; Fan, G.C.; Lu, Y.; Abel, E.D.; Greer, P.A.; Peng, T. Mitochondrial calpain-1 disrupts ATP synthase and induces superoxide generation in type 1 diabetic hearts a novel mechanism contributing to diabetic cardiomyopathy (2016), Diabetes, 65, 255-268 .
Organisms: Mus musculus
Protein: Capn1 (O35350) (catalytic subunit)
Natural substrates and products: ATP synthase-alpha (ATP5A1) + H2O -> ? (calpain-1 accumulation in mitochondria disrupts ATP synthase and induces ROS generation, which promotes diabetic cardiomyopathy)
Substrates and products: ATP synthase-alpha (ATP5A1) + H2O -> ?
Function: physiological function (calpain-1 accumulation in mitochondria disrupts ATP synthase and induces ROS generation, which promotes diabetic cardiomyopathy)
Expression: up-regulated (calpain-1 protein and activity in mitochondria are elevated in diabetic mouse hearts)
Localisation: mitochondrion
Source tissue: heart
Names used: calpain-1

Wang, Y.; Lopez, D.; Davey, P.G.; Cameron, D.J.; Nguyen, K.; Tran, J.; Marquez, E.; Liu, Y.; Bi, X.; Baudry, M. Calpain-1 and calpain-2 play opposite roles in retinal ganglion cell degeneration induced by retinal ischemia/reperfusion injury (2016), Neurobiol. Dis., 93, 121-128 .
Organisms: Mus musculus
Protein: Capn1 (O35350) (catalytic subunit)
Substrates and products: leucine-rich repeat protein phosphatase 1 + H2O -> ?; PH domain + H2O -> ?
Function: physiological function (calpain-1 and calpain-2 play opposite roles in retinal ganglion cell death induced by acute intraocular pressure elevation. Calpain-1 activity supports survival of retinal ganglion cell after intraocular pressure elevation. Calpain-2 activity promotes cell death of retinal ganglion cells after intraocular pressure elevation)
Source tissue: retinal ganglion cell

Baudry, M.; Bi, X. calpain-1 and calpain-2 The Yin and Yang of synaptic plasticity and neurodegeneration (2016), Trends Neurosci., 39, 235-245 .
Organisms: Homo sapiens
Protein: CAPN1 (P07384) (catalytic subunit)
Function: physiological function (calpain-1 and calpain-2 play opposite functions in both synaptic plasticity/learning and memory and neuroprotection/neurodegeneration. Calpain-1 activation is necessary for certain forms of synaptic plasticity and learning and memory, while calpain-2 activation during a brief consolidation period limits the extent of plasticity/learning. Calpain-1 is neuroprotective, while calpain-2 is neurodegenerative)
Source tissue: brain